Type: complex
Organism: Homo sapiens

Curated causal relations that act on it:
KATNAL1 (Katanin p60 ATPase-containing subunit A-like 1) is a component of [this complex].
  Evidence (PMID 29752405; Homo sapiens): The reorganization of microtubules in mitosis, meiosis, and development requires the microtubule-severing activity of katanin. Katanin is a heterodimer composed of an ATPase associated with diverse cellular activities (AAA) subunit and a regulatory subunit. Microtubule severing requires ATP hydrolysis by katanin's conserved AAA ATPase domains.

KATNBL1 (KATNB1-like protein 1) is a component of [this complex].
  Evidence (PMID 29752405; Homo sapiens): The reorganization of microtubules in mitosis, meiosis, and development requires the microtubule-severing activity of katanin. Katanin is a heterodimer composed of an ATPase associated with diverse cellular activities (AAA) subunit and a regulatory subunit. Microtubule severing requires ATP hydrolysis by katanin's conserved AAA ATPase domains.

Regulated entity: Katanin complex, KATNAL1-KATNBL1 variant
Identifier: SIGNOR-C725
Members: KATNAL1, KATNBL1